MED8: pathway-derived functional interactions
Reactome functional interaction network. Organism: Homo sapiens.

- MED8 acts on and is inhibited (-) by [activation, inhibition] TGFB1, TNF, WNT1, WNT10B.
- MED8 inhibits (-) and is acted on by [activation, inhibition, same reaction] CEBPA.
- MED8 is acted on by [expression control] GABPA.
- MED8 is functionally linked, without direction, to [same complex, same reaction, shared input] CREBBP, HELZ2, MED1, NCOA1, NCOA2, RXRA.
- MED8 is functionally linked, without direction, to [same complex, shared input] CCNC, CDK8, EP300, FAM120B, MED10, MED12, MED13, MED14, MED15, MED16, MED17, MED23, MED24, MED25, MED26, MED4, MED6, MED7, NCOA3, PPARG, PPARGC1A, THRAP3.
- MED8 is functionally linked, without direction, to [same complex] CDK19, MED11, MED13L, MED18, MED19, MED20, MED21, MED22, MED27, MED28, MED29, MED30, MED31, MED9.
- MED8 is functionally linked, without direction, to [same reaction] CARM1, CCND3, CDK4, CEBPB, CHD9, EBF1, NCOA6, PPARA, SMARCD3, TBL1X, TBL1XR1, TGS1.
- MED8 is functionally linked, without direction, to [shared input] FABP4, HDAC3, NCOR1, NCOR2.